Type: protein
Organism: Homo sapiens

Curated causal relations that act on it:
1. PRKCA (Protein kinase C alpha type) acts, with unknown effect, on [this protein] by phosphorylation at Ser87 (AARARFEsKVPSFYY), Thr276 (GFRKRWFtMDDRRLM).
  Evidence (PMID 12893243; in vitro): The sites of phosphorylation by PKCalpha on centaurin-alpha1 were identified as S87 (peptide ARFEK) and T276 (peptide WFMDDRR) ( Fig. 5).
2. PRKCE (Protein kinase C epsilon type) acts, with unknown effect, on [this protein] by phosphorylation at Ser87 (AARARFEsKVPSFYY), Thr276 (GFRKRWFtMDDRRLM).
  Evidence (PMID 12893243): The sites of phosphorylation by PKCalpha on centaurin-alpha1 were identified as S87 (peptide ARFEK) and T276 (peptide WFMDDRR) ( Fig. 5).   The phosphorylation site analysis was carried out twice after phosphorylation of centaurin-alpha1 with PKCalpha and once with PKC_. A similar pattern of phosphopeptides was obtained each time.

Regulated entity: ADAP1
Identifier: O75689
Protein name: Arf-GAP with dual PH domain-containing protein 1